Aldh1l2 (MGI:MGI:2444680)
GO-CAM causal activity model. Organism: Mus musculus.

Other statements:
- Aldh1l2 (located in mitochondrion) [PMID 18614015]